A proposed mechanism of MNTX synergistic effects with temsirolimus on inhibition of VEGF-induced angiogenic events
Methylnaltrexone Potentiates the Anti-Angiogenic Effects of mTOR Inhibitors. Patrick A Singleton, et al. J Angiogenes Res. 2010;2:5-5. PMC2831839, F9

Schematic diagram of a proposed mechanism of MNTX synergistic effects with temsirolimus on inhibition of VEGF-induced angiogenic events. VEGF binding to VEGF receptors (1) induces Src activation (tyrosine phosphorylation)(2), Src-mediated PI3 kinase/PDK1 activation with consequent phospho-threonine308 Akt phosphorylation (3) and mTOR Complex 2 formation (mTOR/SIN1/Rictor) with consequent phospho-serine473 Akt phosphorylation (4). Activated (serine/threonine phosphorylated) Akt promotes mTOR Complex 1 formation (mTOR/FKBP12/Raptor) (5) required for EC proliferation and migration (6). MNTX inhibits the mu opioid receptor and promotes tyrosine phosphatase activity and Src inactivation (7). Temsirolimus binds to FKBP12 and inhibits mTOR Complex 2 formation (8). Therefore, the synergistic effects of MNTX with temsirolimus are achieved through inhibition of different components of a common VEGF-induced angiogenic signaling pathway. MNTX can have important clinical utility by potentially lower the therapeutic dose of temsirolimus in the treatment of various diseases requiring angiogenesis including cancer.

Text mining of the figure suggests these Homo sapiens genes: SRC, MTOR, RICTOR, PI3, PDK1
